Plasma coagulation inhibitors
Inflammatory bowel disease: Epidemiology, pathology and risk factors for hypercoagulability. Danuta Owczarek, et al. World J Gastroenterol. 2014 Jan 7;20(1):53-63. PMC3886032, F3

Plasma coagulation inhibitors. AT III: Antithrombin III; TF: Tissue factor; TFPI: TF pathway inhibitor; PS: Protein S; APC: Activated protein C. ↓: Changes in plasma coagulation inhibitors, in patients with inflammatory bowel diseases.
